MNXR196527: R243-RXN.c

Reaction: (S)-3-hydroxy-3-phenylpropanoyl-CoA + 4 H(+) = cinnamoyl-CoA + H2O
Mass and charge balanced.
Compounds:
- (S)-3-hydroxy-3-phenylpropanoyl-CoA (MNXM1363452; metacycM:CPD-513), C30H40N7O18P3S, charge -4, SMILES CC(C)(COP(=O)([O-])OP(=O)([O-])OC[C@H]1O[C@@H](N2C=NC3=C2N=CN=C3N)[C@H](O)[C@@H]1OP(=O)([O-])[O-])[C@@H](O)C(=O)NCCC(=O)NCCSC(=O)C[C@H](O)C1=CC=CC=C1
- H(+) (MNXM1; mnx:PROTON), H, charge 1, SMILES [H+]
- cinnamoyl-CoA (MNXM1372621; chebi:15463), C30H42N7O17P3S, charge 0, SMILES CC(C)(COP(=O)(O)OP(=O)(O)OC[C@H]1O[C@@H](N2C=NC3=C2N=CN=C3N)[C@H](O)[C@@H]1OP(=O)(O)O)[C@@H](O)C(=O)NCCC(=O)NCCSC(=O)C=CC1=CC=CC=C1
- H2O (WATER; mnx:WATER), H2O, charge 0, SMILES [H]O[H]

The same reaction in each source database:
- ModelSEED rxn20690 (R243-RXN.c): H2O + Cinnamoyl-CoAs = Hydroxycinnamoyl-CoA
